Secobarbital
Canis lupus familiaris, Comparative Toxicogenomics Database, MeSH D012631

Interactions in context:
- Secobarbital inhibits the reaction [CYP2B1 protein affects the metabolism of Toluene] (PMID 8592870)
